MNXR174582: Mg2+-ATPase

Reaction: H(+) [side 1] + 18:2-18:3-PE [side 2] + ADP [side 1] + phosphate [side 1] = 18:2-18:3-PE [side 1] + ATP [side 1] + H2O [side 1]
Mass and charge balanced. Transport between compartments.
EC numbers: 3.6.3.1 (Transferred entry: 7.6.2.1)

The same reaction in each source database:
- ModelSEED rxn18255 (Mg2+-ATPase; 3.6.3.1-RXN.ce.metaexp.CPD-8296_CPD-8296; ATP phosphohydrolase (phospholipid-flipping); aminophospholipid-transporting ATPase; flippase; phospholipid-translocating ATPase): H2O [inside] + ATP [inside] + 1-(9Z,12Z-octadecadienoyl)-2-(9Z,12Z,15Z-octadecatrienoyl)-sn-glycero-3-phosphoethanolamine [inside] = ADP [inside] + Phosphate [inside] + H+ [inside] + 1-(9Z,12Z-octadecadienoyl)-2-(9Z,12Z,15Z-octadecatrienoyl)-sn-glycero-3-phosphoethanolamine [outside]
